Organism: Pseudomonas aeruginosa PAO1
Location: Cytoplasmic
Specific function: hydrolase activity

## Gene Ontology
Function: hydrolase activity

Protein: conserved hypothetical protein (PA2625)